MNXR192585: Glucose 6-phosphate, inorganic phosphate antiport, endoplasmic reticular transport

Reaction: D-glucose 6-phosphate [side 1] + phosphate [side 2] = D-glucose 6-phosphate [side 2] + phosphate [side 1]
Mass and charge balanced. Transport between compartments.
Compounds:
- D-glucose 6-phosphate (MNXM1364111; chebi:61548), C6H11O9P, charge -2, SMILES O=P([O-])([O-])OC[C@H]1OC(O)[C@H](O)[C@@H](O)[C@@H]1O
- phosphate (MNXM9; chebi:43474), HO4P, charge -2, SMILES [H]OP(=O)([O-])[O-]

The same reaction in each source database:
- BiGG G6Pt6er (Glucose 6-phosphate, inorganic phosphate antiport, endoplasmic reticular transport): Phosphate [cytosol] + D-Glucose 6-phosphate [endoplasmic reticulum] = D-Glucose 6-phosphate [cytosol] + Phosphate [endoplasmic reticulum]
- MetaCyc TRANS-RXN-33 (glucose-6-phosphate:phosphate antiport): phosphate [inside] + D-glucopyranose 6-phosphate [outside] <=> D-glucopyranose 6-phosphate [inside] + phosphate [outside]
- Rhea 71535: D-glucose 6-phosphate(in) + phosphate(out) = D-glucose 6-phosphate(out) + phosphate(in)
- ModelSEED rxn34080 (JM_Cre_558; glucose-6-phosphate:phosphate antiport): Phosphate [outside] + D-glucose-6-phosphate [inside] = Phosphate [inside] + D-glucose-6-phosphate [outside]
- VMH r2473: hydrogenphosphate [endoplasmic reticulum] + D-Glucose 6-phosphate [cytosol] => hydrogenphosphate [cytosol] + D-Glucose 6-phosphate [endoplasmic reticulum]
